L-talo-gamma-lactone
Rattus norvegicus, Comparative Toxicogenomics Database, MeSH C510913

Effects on cell and tissue processes:
- [[Vitamin E co-treated with Methomyl] affects lactone metabolic process] which results in decreased abundance of L-talo-gamma-lactone, in Plasma (PMID 28425351)
